Organism: Shewanella putrefaciens (strain CN-32 / ATCC BAA-453)

Sub-pathway: CoA from (R)-pantothenate
Step 1 of 5: Pantothenate kinase, gene coaA (Sputcn32_3774), UniProt A4YBZ8, EC 2.7.1.33
  (R)-pantothenate + ATP = (R)-4'-phosphopantothenate + ADP + H(+) [RHEA:16373]
  Location: Cytoplasm
  Evidence for the pathway: by sequence model
Step 4 of 5: Phosphopantetheine adenylyltransferase, gene coaD (Sputcn32_3888), UniProt A4YCB1, EC 2.7.7.3
  (R)-4'-phosphopantetheine + ATP + H(+) = 3'-dephospho-CoA + diphosphate [RHEA:19801]
  Cofactors: Mg(2+)
  Location: Cytoplasm
  Function: Reversibly transfers an adenylyl group from ATP to 4'-phosphopantetheine, yielding dephospho-CoA (dPCoA) and pyrophosphate.
  Evidence for the pathway: by sequence model

Pathway: coenzyme A biosynthesis (cofactor biosynthesis) in Shewanella putrefaciens (strain CN-32 / ATCC BAA-453).
